Pathway figure: Complex interactions among GIRK, TRPC1/4/5 and KCNQ channels with GPCRs via G proteins A or BG subunits and PIP2 in neurons
Paper: Direct modulation of TRPC ion channels by Gα proteins. Hana Kang, et al. Front Physiol. 2024;15(NA). PMC10880550, F5
Possible Homo sapiens genes, matched automatically to the figure's text: TRH, TRPC4, TRPC5, TRPC1

Caption: Complex interactions among GIRK, TRPC1/4/5 and KCNQ channels with GPCRs via G proteins α or βγ subunits and PIP2 in neurons. The role of GPCRs in neurons is intricate and complicated. When acetylcholine acts on neuronal cells, the physiological function of at least three ion channels (TRPC1/4/5, GIRK, KCNQ) must be analyzed considering their distribution and expression. In addition, βγ subunit also inhibits CaV channels, contrary to activation of GIRK. As for TRPC1/4/5, heteromers seems to play a major role in the brain recently, so heteromers should always be considered together as well as homomers. In addition to acetylcholine, galanin, norepinephrine (NE), and serotonin must always be considered as a neurotransmitter acting on both Gi and Gq proteins. Furthermore we must remember that GABA, dopamine, somatostatin, neuropeptide Y, and dynorphin, which act on Gi-coupled GPCR pathway, can work inducing the direct binding of Gαi proteins to TRPC4/5 homomer. In our hands, Gαq also binds directly (Myeong et al., 2018), but the structure of Gαq bound TRPC4/5 has not yet been revealed. GPCRs that suppress the M current have been demonstrated to utilize Gq/11 proteins for the activation of phospholipase C, leading to the hydrolysis of PIP2. PIP2 serves as a diffusible second messenger within the membrane, directly influencing the activity of KCNQ currents
